SLCO2A1 (Homo sapiens): relations recorded in Recon X
These relations were computed from reaction records, so a cited paper may support only one of the underlying steps.

SLCO2A1 catalyses a step that follows the step catalysed by ABCC4 [PMID 8787677, 9334206, 11447229, 12507753, 12637526, 12835412]; CA1 [PMID 7574487, 8787677, 9334206, 11101628, 11172051, 11676494 and 2 more]; CA12 [PMID 7574487, 8787677, 9334206, 11101628, 11172051, 11676494 and 2 more]; CA13 [PMID 7574487, 8787677, 9334206, 11101628, 11172051, 11676494 and 2 more]; CA2 [PMID 7574487, 8787677, 9334206, 11101628, 11172051, 11676494 and 2 more]; CA3 [PMID 7574487, 8787677, 9334206, 11101628, 11172051, 11676494 and 2 more]; CA4 [PMID 7574487, 8787677, 9334206, 11101628, 11172051, 11676494 and 2 more]; CA7 [PMID 7574487, 8787677, 9334206, 11101628, 11172051, 11676494 and 2 more]; CA9 [PMID 7574487, 8787677, 9334206, 11101628, 11172051, 11676494 and 2 more]; CBR1 [PMID 8740524, 8787677, 9334206, 9740676, 12507753]; HPGDS [PMID 8787677, 9065498, 9334206, 9353279, 12507753]; PTGDS [PMID 8787677, 9065498, 9334206, 9353279, 12507753]; RRM1 [PMID 8787677, 9334206, 12507753, 14722772]; RRM2 [PMID 8787677, 9334206, 12507753, 14722772]; RRM2B [PMID 8787677, 9334206, 12507753, 14722772]; SLC11A2 [PMID 8787677, 9334206, 11076394, 11076396, 12507753, 14579113]; SLC13A3 [PMID 8787677, 9334206, 11076394, 11076396, 12507753, 14579113]; SLC22A1 [PMID 8787677, 9187257, 9334206, 12507753, 12827517, 12883891]; SLC22A2 [PMID 8787677, 9187257, 9334206, 12507753, 12827517, 12883891]; SLC26A1 [PMID 8787677, 9334206, 12507753, 12759755]; SLC26A11 [PMID 8787677, 9334206, 12507753, 12759755]; SLC26A2 [PMID 8787677, 9334206, 12507753, 12759755]; SLC26A3 [PMID 8787677, 9334206, 12507753, 12759755]; SLC26A7 [PMID 8787677, 9334206, 12507753, 12759755]; SLC26A9 [PMID 8787677, 9334206, 12507753, 12759755].
SLCO2A1 catalyses a step that follows the step catalysed by SLC4A1 [PMID 8787677, 9334206, 11302728, 12027221, 12507753, 14722772]; SLC4A10 [PMID 8787677, 9334206, 12507753, 14722772]; SLC4A2 [PMID 8787677, 9334206, 11302728, 12027221, 12507753, 14722772]; SLC4A7 [PMID 8787677, 9334206, 10993873, 11875267, 12507753, 14722772]; SLC4A8 [PMID 8787677, 9334206, 12507753, 14722772]; SLC4A9 [PMID 8787677, 9334206, 11302728, 12027221, 12507753, 14722772]; SLC7A9 [PMID 8787677, 9334206, 11076394, 11076396, 12507753, 14579113]; SLCO1A2 [PMID 8787677, 9007731, 9334206, 12507753]; SLCO1B1 [PMID 8787677, 9007731, 9334206, 10358072, 12507753]; SLCO1C1 [PMID 8787677, 9007731, 9334206, 12507753]; SLCO2B1 [PMID 8787677, 9007731, 9334206, 12507753]; SLCO3A1 [PMID 8787677, 9007731, 9334206, 12507753]; SLCO4A1 [PMID 8787677, 9007731, 9334206, 12507753].
SLCO2A1 catalyses a step that precedes the step catalysed by ABCC4 [PMID 8787677, 9334206, 11447229, 12507753, 12637526, 12835412]; ACACA [PMID 8787677, 9334206, 12507753]; ACACB [PMID 8787677, 9334206, 12507753]; CA1 [PMID 7574487, 8787677, 9334206, 11101628, 11172051, 11676494 and 2 more]; CA12 [PMID 7574487, 8787677, 9334206, 11101628, 11172051, 11676494 and 2 more]; CA13 [PMID 7574487, 8787677, 9334206, 11101628, 11172051, 11676494 and 2 more]; CA2 [PMID 7574487, 8787677, 9334206, 11101628, 11172051, 11676494 and 2 more]; CA3 [PMID 7574487, 8787677, 9334206, 11101628, 11172051, 11676494 and 2 more]; CA4 [PMID 7574487, 8787677, 9334206, 11101628, 11172051, 11676494 and 2 more]; CA7 [PMID 7574487, 8787677, 9334206, 11101628, 11172051, 11676494 and 2 more]; CA9 [PMID 7574487, 8787677, 9334206, 11101628, 11172051, 11676494 and 2 more]; CAD [PMID 8787677, 9334206, 12507753]; CBR1 [PMID 8740524, 8787677, 9334206, 9740676, 12507753]; HPGDS [PMID 8787677, 9065498, 9334206, 9353279, 12507753]; PTGDS [PMID 8787677, 9065498, 9334206, 9353279, 12507753]; RRM1 [PMID 8787677, 9334206, 12507753, 14722772]; RRM2 [PMID 8787677, 9334206, 12507753, 14722772]; RRM2B [PMID 8787677, 9334206, 12507753, 14722772]; SLC11A2 [PMID 8787677, 9334206, 11076394, 11076396, 12507753, 14579113]; SLC13A3 [PMID 8787677, 9334206, 11076394, 11076396, 12507753, 14579113]; SLC22A1 [PMID 8787677, 9187257, 9334206, 12507753, 12827517, 12883891]; SLC22A2 [PMID 8787677, 9187257, 9334206, 12507753, 12827517, 12883891]; SLC26A1 [PMID 8787677, 9334206, 12507753, 12759755]; SLC26A11 [PMID 8787677, 9334206, 12507753, 12759755]; SLC26A2 [PMID 8787677, 9334206, 12507753, 12759755].
SLCO2A1 catalyses a step that precedes the step catalysed by SLC26A3 [PMID 8787677, 9334206, 12507753, 12759755]; SLC26A7 [PMID 8787677, 9334206, 12507753, 12759755]; SLC26A9 [PMID 8787677, 9334206, 12507753, 12759755]; SLC4A1 [PMID 8787677, 9334206, 11302728, 12027221, 12507753, 14722772]; SLC4A10 [PMID 8787677, 9334206, 12507753, 14722772]; SLC4A2 [PMID 8787677, 9334206, 11302728, 12027221, 12507753, 14722772]; SLC4A7 [PMID 8787677, 9334206, 10993873, 11875267, 12507753, 14722772]; SLC4A8 [PMID 8787677, 9334206, 12507753, 14722772]; SLC4A9 [PMID 8787677, 9334206, 11302728, 12027221, 12507753, 14722772]; SLC7A9 [PMID 8787677, 9334206, 11076394, 11076396, 12507753, 14579113]; SLCO1A2 [PMID 8787677, 9007731, 9334206, 12507753]; SLCO1B1 [PMID 8787677, 9007731, 9334206, 10358072, 12507753]; SLCO1C1 [PMID 8787677, 9007731, 9334206, 12507753]; SLCO2B1 [PMID 8787677, 9007731, 9334206, 12507753]; SLCO3A1 [PMID 8787677, 9007731, 9334206, 12507753]; SLCO4A1 [PMID 8787677, 9007731, 9334206, 12507753].
SLCO2A1 controls transport of the chemical hydrogencarbonate [PMID 8787677, 9334206, 12507753]; prostaglandin D2(1-) [PMID 8787677, 9334206, 12507753]; prostaglandin E1(1-) [PMID 8787677, 9334206, 12507753]; prostaglandin E2(1-) [PMID 8787677, 9334206, 12507753].